Phosphatase: PTPN12 (protein tyrosine phosphatase non-receptor type 12)
Species: Homo sapiens
Database: DEPOD

Protein substrates and sites (9):
- PSTPIP1 (proline-serine-threonine phosphatase interacting protein 1): Tyr-344 RNELVyASIEV (in vivo); PMID 11711533
- WAS (WASP actin nucleation promoting factor): Tyr-291 TSKLIyDFIED (in vivo); PMID 14707117
- ABL1 (ABL proto-oncogene 1, non-receptor tyrosine kinase): (in vivo); PMID 11163214
- ERBB2 (erb-b2 receptor tyrosine kinase 2): Tyr-1248 AENPEyLGLDV (in vivo); PMID 21376233
- PTK2 (protein tyrosine kinase 2): Tyr-397 SETDDyAEIID (in vitro and in vivo); PMID 19595712
- EGFR (epidermal growth factor receptor): Tyr-1148 1148 is not a Tyr in HsEGFR (in vivo); PMID 21376233
- BCAR1 (BCAR1 scaffold protein, Cas family member): (in vitro and in vivo); PMID 9285683, 12714323, 9748319, 8887669, 9920935
- PTK2B (protein tyrosine kinase 2 beta): Tyr-402, Tyr-579, Tyr-580 IESDIyAEIPD, IEDEDyYKASV, EDEDYyKASVT (in vitro and in vivo); PMID 11337490
- SRC (SRC proto-oncogene, non-receptor tyrosine kinase): Tyr-424 IEDNEyTARQG (in vivo); PMID 18482983
